MNXR205011: reaction in the MetaNetX namespace

Reaction: 1-Pentadecanoylglycerophosphoethanolamine (C15:0 Pe) + H2O = phosphatidate(2-) + Margaroyl-EA
Not balanced or not checked.
Compounds:
- 1-Pentadecanoylglycerophosphoethanolamine (C15:0 Pe) (MNXM1560717; vmhM:pe15_hs), C20H42NO7P, charge 0, SMILES CCCCCCCCCCCCCCC(=O)OC(CO)COP(=O)(O)OCCN
- H2O (WATER; mnx:WATER), H2O, charge 0, SMILES [H]O[H]
- phosphatidate(2-) (MNXM1564049; vmhM:pa_hs), C5H5O8P*2, charge -2, SMILES [*]C(=O)OCC(COP(=O)([O-])[O-])OC([*])=O
- Margaroyl-EA (MNXM61170; chebi:165587), C19H39NO2, charge 0, SMILES CCCCCCCCCCCCCCCCC(=O)NCCO

The same reaction in each source database:
- VMH HEPDECETH: Water + 1-Pentadecanoylglycerophosphoethanolamine (C15:0 Pe) => phosphatidate(2-) + Heptadecanoyl Thanolamide (C17:0)
